Possible Homo sapiens genes, matched automatically to the figure's text: AR, CHEK2, ATM, BRCA2, CDK12, TP53, RB1, CDK6, CDK4

Caption: Genomic alterations are often heterogeneous across patients with metastatic castration-resistant prostate cancer (mCRPC). Different alterations can have distinct biological roles in driving mCRPC progression and response, and resistance to therapies. By understanding each altered gene or pathway in an individual, precision medicine has the potential to guide unique therapeutic approaches for patients and improve clinical outcomes. A, androgen; AR, androgen receptor; ARm, mutant AR; ARV, AR splice variant; CDK, cyclin-dependent kinase; NEPC, neuroendocrine prostate cancer.
Paper: Towards precision oncology in advanced prostate cancer. Sheng-Yu Ku, et al. Nat Rev Urol. ;16(11):645-654. PMC6858516, F1
Pathway figure: Towards precision oncology in advanced prostate cancer
